Reaction: 2',2'-Difluorodeoxycytidine diphosphate + ADP = 2',2'-Difluorodeoxycytidine monophosphate + ATP
Not balanced or not checked.

The same reaction in each source database:
- SABIO-RK: ATP + 2',2'-Difluorodeoxycytidine monophosphate = ADP + 2',2'-Difluorodeoxycytidine diphosphate

Names: UMP/CMP kinase
EC numbers: 2.7.4.14 (UMP/CMP kinase)
Source identifiers: SABIO-RK 10144
MetaNetX MNXR129476
